Curated chemical-gene interactions, Comparative Toxicogenomics Database (part 2 of 3)
Organism: Rattus norvegicus

- [the compound co-treated with 3-nitropropionic acid] results in increased expression of NQO1 mRNA (PMID 22871521)
- the compound inhibits the reaction [bisphenol A promotes the reaction [NG-Nitroarginine Methyl Ester results in increased activity of PDE5A protein]] (PMID 32172062)
- the compound inhibits the reaction [bisphenol A results in increased activity of PDE5A protein] (PMID 32172062, 32428650, 32810514)
- the compound inhibits the reaction [Caffeine results in increased activity of PDE5A protein] (PMID 37865952)
- the compound inhibits the reaction [[NG-Nitroarginine Methyl Ester co-treated with bisphenol A] results in increased activity of PDE5A protein] (PMID 32428650, 32810514)
- the compound inhibits the reaction [NG-Nitroarginine Methyl Ester promotes the reaction [bisphenol A results in increased activity of PDE5A protein]] (PMID 32172062)
- the compound inhibits the reaction [NG-Nitroarginine Methyl Ester results in increased activity of PDE5A protein] (PMID 32172062, 32428650, 32810514)
- the compound inhibits the reaction [[potassium bromate co-treated with Caffeine] results in increased activity of PDE5A protein] (PMID 37865952)
- the compound inhibits the reaction [potassium bromate results in increased activity of PDE5A protein] (PMID 37865952)
- [the compound co-treated with Pioglitazone] inhibits the reaction [Quinolinic Acid results in decreased expression of PPARG mRNA] (PMID 30130594)
- the compound inhibits the reaction [Quinolinic Acid results in decreased expression of PPARG mRNA] (PMID 30130594)
- the compound inhibits the reaction [Ethanol results in increased expression of PPARGC1A mRNA] (PMID 18793633)
- rottlerin inhibits the reaction [the compound results in increased phosphorylation of PRKCD protein] (PMID 25773745)
- the compound inhibits the reaction [3-nitropropionic acid results in increased expression of PTGS2 mRNA] (PMID 22871521)
- the compound inhibits the reaction [AICA ribonucleotide results in increased phosphorylation of RPS6KB1 protein] (PMID 15342961)
- the compound inhibits the reaction [cyanoginosin LR results in increased phosphorylation of RPS6KB1 protein] (PMID 15342961)
- the compound inhibits the reaction [Okadaic Acid results in increased phosphorylation of RPS6KB1 protein] (PMID 15342961)
- the compound inhibits the reaction [TNF protein results in increased phosphorylation of RPS6KB1 protein] (PMID 19810018)
- Fulvestrant inhibits the reaction [the compound results in increased expression of RUNX2 mRNA] (PMID 23596885)
- the compound inhibits the reaction [Ethanol results in increased expression of SIRT1 mRNA] (PMID 18793633)
- the compound inhibits the reaction [SLCO1A1 protein results in increased uptake of perfluorooctanoic acid] (PMID 19616083)
- the compound inhibits the reaction [sodium arsenite results in increased expression of SMAD3 mRNA] (PMID 27174133)
- Fulvestrant inhibits the reaction [the compound results in increased expression of SP7 mRNA] (PMID 23596885)
- [bisphenol A co-treated with the compound] results in decreased expression of SPN protein (PMID 32428650)
- the compound inhibits the reaction [bisphenol A results in increased expression of SPN protein] (PMID 32172062, 32428650)
- the compound inhibits the reaction [[NG-Nitroarginine Methyl Ester co-treated with bisphenol A] results in increased expression of SPN protein] (PMID 32172062, 32428650)
- the compound inhibits the reaction [NG-Nitroarginine Methyl Ester results in increased expression of SPN protein] (PMID 32172062, 32428650)
- [NG-Nitroarginine Methyl Ester co-treated with bisphenol A co-treated with the compound] results in decreased expression of SPN protein (PMID 32428650)
- [NG-Nitroarginine Methyl Ester co-treated with the compound] results in decreased expression of SPN protein (PMID 32428650)
- Fulvestrant inhibits the reaction [the compound results in increased secretion of SPP1 protein] (PMID 23596885)
- the compound inhibits the reaction [Acrylamide results in decreased expression of STAR mRNA] (PMID 36598108)
- the compound inhibits the reaction [Cyclophosphamide results in increased expression of TGFB1 mRNA] (PMID 33992719)
- the compound inhibits the reaction [sodium arsenite results in increased expression of TGFB1 mRNA] (PMID 27174133)
- [the compound co-treated with Pioglitazone] inhibits the reaction [Quinolinic Acid results in increased expression of TNF mRNA] (PMID 30130594)
- the compound inhibits the reaction [3-nitropropionic acid results in increased expression of TNF mRNA] (PMID 22871521)
- the compound inhibits the reaction [Acrylamide results in increased expression of TNF protein] (PMID 36598108)
- the compound inhibits the reaction [[bisphenol A co-treated with NG-Nitroarginine Methyl Ester] results in increased expression of TNF protein] (PMID 32810514)
- the compound inhibits the reaction [bisphenol A results in increased expression of TNF protein] (PMID 32428650, 32810514)
- the compound inhibits the reaction [Cisplatin results in increased expression of TNF mRNA] (PMID 26120027, 26612654)
- the compound inhibits the reaction [Cisplatin results in increased expression of TNF protein] (PMID 26120027, 26612654)
- the compound inhibits the reaction [[NG-Nitroarginine Methyl Ester co-treated with bisphenol A] results in increased expression of TNF protein] (PMID 32172062, 32428650)
- the compound inhibits the reaction [NG-Nitroarginine Methyl Ester results in increased expression of TNF protein] (PMID 32172062, 32428650, 32810514)
- the compound inhibits the reaction [Oxaliplatin results in increased expression of TNF mRNA] (PMID 38037725)
- the compound inhibits the reaction [Quinolinic Acid results in increased expression of TNF mRNA] (PMID 30130594)
- the compound inhibits the reaction [Tobacco Smoke Pollution results in increased expression of TNF protein] (PMID 22985397)
- the compound inhibits the reaction [Isoproterenol results in increased expression of TNNT2 protein] (PMID 17188415)
- [bisphenol A co-treated with the compound] results in decreased expression of TP53 protein (PMID 32428650)
- the compound inhibits the reaction [Acrylamide results in increased expression of TP53 mRNA] (PMID 36598108)
- the compound inhibits the reaction [[bisphenol A co-treated with NG-Nitroarginine Methyl Ester] results in increased expression of TP53 protein] (PMID 32810514)
- the compound inhibits the reaction [bisphenol A results in increased expression of TP53 protein] (PMID 32172062, 32810514)
- the compound inhibits the reaction [Cisplatin results in increased expression of TP53 mRNA] (PMID 26120027, 26612654)
- the compound inhibits the reaction [[NG-Nitroarginine Methyl Ester co-treated with bisphenol A] results in increased expression of TP53 protein] (PMID 32172062, 32428650)
- the compound inhibits the reaction [NG-Nitroarginine Methyl Ester results in increased expression of TP53 protein] (PMID 32172062, 32428650, 32810514)
- [NG-Nitroarginine Methyl Ester co-treated with the compound] results in decreased expression of TP53 protein (PMID 32428650)

Effects on cell and tissue processes:
- [[bisphenol A co-treated with the compound] results in increased positive regulation of hydrolase activity] which results in increased 5'-nucleotidase activity, in Penis (PMID 32428650)
- the compound inhibits the reaction [[bisphenol A co-treated with NG-Nitroarginine Methyl Ester] results in increased 5'-nucleotidase activity], in Brain (PMID 32810514)
- the compound inhibits the reaction [bisphenol A results in increased 5'-nucleotidase activity], in Brain (PMID 32810514)
- the compound inhibits the reaction [bisphenol A results in increased 5'-nucleotidase activity], in Eye (PMID 32172062)
- the compound inhibits the reaction [[bisphenol A results in increased positive regulation of hydrolase activity] which results in increased 5'-nucleotidase activity], in Penis (PMID 32428650)
- the compound inhibits the reaction [[NG-Nitroarginine Methyl Ester co-treated with bisphenol A] results in increased 5'-nucleotidase activity], in Eye (PMID 32172062)
- the compound inhibits the reaction [[[NG-Nitroarginine Methyl Ester co-treated with bisphenol A] results in increased positive regulation of hydrolase activity] which results in increased 5'-nucleotidase activity], in Penis (PMID 32428650)
- the compound inhibits the reaction [NG-Nitroarginine Methyl Ester results in increased 5'-nucleotidase activity], in Brain (PMID 32810514)
- the compound inhibits the reaction [NG-Nitroarginine Methyl Ester results in increased 5'-nucleotidase activity], in Eye (PMID 32172062)
- the compound inhibits the reaction [[NG-Nitroarginine Methyl Ester results in increased positive regulation of hydrolase activity] which results in increased 5'-nucleotidase activity], in Penis (PMID 32428650)
- [[NG-Nitroarginine Methyl Ester co-treated with bisphenol A co-treated with the compound] results in increased negative regulation of hydrolase activity] which results in decreased 5'-nucleotidase activity, in Penis (PMID 32428650)
- [[NG-Nitroarginine Methyl Ester co-treated with the compound] results in increased positive regulation of hydrolase activity] which results in increased 5'-nucleotidase activity, in Penis (PMID 32428650)
- the compound inhibits the reaction [[bisphenol A co-treated with NG-Nitroarginine Methyl Ester] results in increased ADP phosphatase activity], in Brain (PMID 32810514)
- the compound inhibits the reaction [bisphenol A results in increased ADP phosphatase activity], in Brain (PMID 32810514)
- the compound inhibits the reaction [bisphenol A results in increased ADP phosphatase activity], in Eye (PMID 32172062)
- the compound inhibits the reaction [[bisphenol A results in increased positive regulation of hydrolase activity] which results in increased ADP phosphatase activity], in Penis (PMID 32428650)
- the compound inhibits the reaction [[NG-Nitroarginine Methyl Ester co-treated with bisphenol A] results in increased ADP phosphatase activity], in Eye (PMID 32172062)
- the compound inhibits the reaction [[[NG-Nitroarginine Methyl Ester co-treated with bisphenol A] results in increased positive regulation of hydrolase activity] which results in increased ADP phosphatase activity], in Penis (PMID 32428650)
- the compound inhibits the reaction [NG-Nitroarginine Methyl Ester results in increased ADP phosphatase activity], in Brain (PMID 32810514)
- the compound inhibits the reaction [NG-Nitroarginine Methyl Ester results in increased ADP phosphatase activity], in Eye (PMID 32172062)
- the compound inhibits the reaction [[NG-Nitroarginine Methyl Ester results in increased positive regulation of hydrolase activity] which results in increased ADP phosphatase activity], in Penis (PMID 32428650)
- [[NG-Nitroarginine Methyl Ester co-treated with bisphenol A co-treated with the compound] results in increased negative regulation of hydrolase activity] which results in decreased ADP phosphatase activity, in Penis (PMID 32428650)
- [[NG-Nitroarginine Methyl Ester co-treated with the compound] results in increased negative regulation of hydrolase activity] which results in decreased ADP phosphatase activity, in Penis (PMID 32428650)
- the compound inhibits the reaction [Cyclophosphamide results in decreased alkaline phosphatase activity], in Liver (PMID 33992719)
- the compound inhibits the reaction [Cyclophosphamide results in increased alkaline phosphatase activity], in Serum (PMID 33992719)
- the compound inhibits the reaction [Oxaliplatin results in increased alkaline phosphatase activity], in Serum (PMID 38037725)
- the compound results in increased alkaline phosphatase activity, in Osteoblasts, Cell Line, Tumor (PMID 16944474)
- the compound inhibits the reaction [[Caffeine results in increased AMP catabolic process] which results in increased hydrolysis of Adenosine Monophosphate], in Kidney (PMID 37865952)
- the compound inhibits the reaction [[[potassium bromate co-treated with Caffeine] results in increased AMP catabolic process] which results in increased hydrolysis of Adenosine Monophosphate], in Kidney (PMID 37865952)
- the compound inhibits the reaction [[potassium bromate results in increased AMP catabolic process] which results in increased hydrolysis of Adenosine Monophosphate], in Kidney (PMID 37865952)
- the compound inhibits the reaction [Cytarabine results in increased apoptotic DNA fragmentation], in Tumor Cells, Cultured (PMID 15135655)
- [the compound co-treated with Pioglitazone] inhibits the reaction [Quinolinic Acid results in increased apoptotic process], in Corpus Striatum (PMID 30130594)
- the compound inhibits the reaction [Cytarabine results in increased apoptotic process], in Tumor Cells, Cultured (PMID 15135655)
- the compound inhibits the reaction [Glucose results in increased apoptotic process], in Heart, Myoblasts, Cell Line (PMID 24399619)
- the compound inhibits the reaction [[Oxygen deficiency co-treated with Oxygen] results in increased apoptotic process], in Heart, Myoblasts, Cell Line (PMID 25773745)
- the compound inhibits the reaction [Quinolinic Acid results in increased apoptotic process], in Corpus Striatum (PMID 30130594)
- the compound inhibits the reaction [sodium arsenite results in increased apoptotic process], in Heart (PMID 27174133)
- NFE2L2 mutant form inhibits the reaction [the compound inhibits the reaction [[Oxygen deficiency co-treated with Oxygen] results in increased apoptotic process]], in Heart, Myoblasts, Cell Line (PMID 25773745)
- the compound inhibits the reaction [bisphenol A results in increased arginase activity], in Eye (PMID 32172062)
- the compound inhibits the reaction [Caffeine results in increased arginase activity], in Kidney (PMID 37865952)
- the compound inhibits the reaction [[NG-Nitroarginine Methyl Ester co-treated with bisphenol A] results in increased arginase activity], in Eye (PMID 32172062)
- the compound inhibits the reaction [NG-Nitroarginine Methyl Ester results in increased arginase activity], in Eye (PMID 32172062)
- the compound inhibits the reaction [[potassium bromate co-treated with Caffeine] results in increased arginase activity], in Kidney (PMID 37865952)
- the compound inhibits the reaction [potassium bromate results in increased arginase activity], in Kidney (PMID 37865952)
- the compound inhibits the reaction [[Caffeine results in increased ATP-dependent activity] which results in increased hydrolysis of Adenosine Triphosphate], in Kidney (PMID 37865952)
- the compound inhibits the reaction [[[potassium bromate co-treated with Caffeine] results in increased ATP-dependent activity] which results in increased hydrolysis of Adenosine Triphosphate], in Kidney (PMID 37865952)
- the compound inhibits the reaction [[potassium bromate results in increased ATP-dependent activity] which results in increased hydrolysis of Adenosine Triphosphate], in Kidney (PMID 37865952)
- the compound inhibits the reaction [[bisphenol A co-treated with NG-Nitroarginine Methyl Ester] results in increased ATP hydrolysis activity], in Brain (PMID 32810514)
- the compound inhibits the reaction [bisphenol A results in increased ATP hydrolysis activity], in Brain (PMID 32810514)
- the compound inhibits the reaction [bisphenol A results in increased ATP hydrolysis activity], in Eye (PMID 32172062)
- the compound inhibits the reaction [[NG-Nitroarginine Methyl Ester co-treated with bisphenol A] results in increased ATP hydrolysis activity], in Eye (PMID 32172062)
- the compound inhibits the reaction [NG-Nitroarginine Methyl Ester results in increased ATP hydrolysis activity], in Brain (PMID 32810514)
- the compound inhibits the reaction [NG-Nitroarginine Methyl Ester results in increased ATP hydrolysis activity], in Eye (PMID 32172062)
- the compound inhibits the reaction [Acrylamide results in increased cell death], in Epididymis, Spermatozoa (PMID 36598108)
- the compound inhibits the reaction [Cytarabine results in increased cell death], in Tumor Cells, Cultured (PMID 15135655)
- the compound inhibits the reaction [TNF protein results in increased cell migration], in Muscle, Smooth, Vascular, Cells, Cultured (PMID 19810018)
- 2-(2-amino-3-methoxyphenyl)-4H-1-benzopyran-4-one inhibits the reaction [the compound inhibits the reaction [[Oxygen deficiency co-treated with Oxygen] results in decreased cell population proliferation]], in Heart, Myoblasts, Cell Line (PMID 25773745)
- 2-(2-amino-3-methoxyphenyl)-4H-1-benzopyran-4-one inhibits the reaction [the compound results in decreased cell population proliferation], in Muscle, Smooth, Vascular, Cells, Cultured (PMID 18951945)
- 2-(4-morpholinyl)-8-phenyl-4H-1-benzopyran-4-one inhibits the reaction [the compound inhibits the reaction [[Oxygen deficiency co-treated with Oxygen] results in decreased cell population proliferation]], in Heart, Myoblasts, Cell Line (PMID 25773745)
- Fulvestrant inhibits the reaction [the compound analog results in increased cell population proliferation], in Osteoblasts, Cell Line, Tumor (PMID 23302510)
- Fulvestrant inhibits the reaction [the compound results in increased cell population proliferation], in Skull, Osteoblasts, Cells, Cultured (PMID 23596885)
- Fulvestrant inhibits the reaction [the compound results in increased cell population proliferation], in Osteoblasts, Cell Line, Tumor (PMID 23302510)
- HRAS protein affects the reaction [the compound results in decreased cell population proliferation], in Muscle, Smooth, Vascular, Cells, Cultured (PMID 18951945)
- the compound analog results in increased cell population proliferation, in Osteoblasts, Cell Line, Tumor (PMID 23302510)
- the compound inhibits the reaction [Glucose results in decreased cell population proliferation], in Heart, Myoblasts, Cell Line (PMID 24399619)
- the compound inhibits the reaction [[Oxygen deficiency co-treated with Oxygen] results in decreased cell population proliferation], in Heart, Myoblasts, Cell Line (PMID 25773745)
- the compound inhibits the reaction [TNF protein results in increased cell population proliferation], in Muscle, Smooth, Vascular, Cells, Cultured (PMID 19810018)
- the compound results in decreased cell population proliferation, in Muscle, Smooth, Vascular, Cells, Cultured (PMID 18951945)
- the compound results in increased cell population proliferation, in Skull, Osteoblasts, Cells, Cultured (PMID 23596885)
- the compound results in increased cell population proliferation, in Osteoblasts, Cell Line, Tumor (PMID 23302510)
- the compound results in increased cell population proliferation, in Endothelial Progenitor Cells, Cells, Cultured (PMID 29510123)
- RAF1 protein affects the reaction [the compound results in decreased cell population proliferation], in Muscle, Smooth, Vascular, Cells, Cultured (PMID 18951945)
- rottlerin inhibits the reaction [the compound inhibits the reaction [[Oxygen deficiency co-treated with Oxygen] results in decreased cell population proliferation]], in Heart, Myoblasts, Cell Line (PMID 25773745)
- the compound inhibits the reaction [Cisplatin results in increased cellular response to DNA damage stimulus], in Kidney (PMID 26612654)
- the compound inhibits the reaction [sodium arsenite results in increased cholesterol biosynthetic process], in Serum (PMID 27174133)
- the compound results in decreased cholesterol biosynthetic process, in Plasma (PMID 21820093)
- the compound inhibits the reaction [[Oxaliplatin affects creatinine metabolic process] which results in increased abundance of Creatinine], in Serum (PMID 38037725)
- the compound inhibits the reaction [sodium arsenite results in decreased cytochrome-c oxidase activity], in Heart, Mitochondria (PMID 27174133)
- the compound inhibits the reaction [[Oxaliplatin results in increased detection of oxidative stress] which results in decreased abundance of Glutathione], in Kidney (PMID 38037725)
- the compound inhibits the reaction [[Oxaliplatin results in increased detection of oxidative stress] which results in decreased abundance of Glutathione], in Liver (PMID 38037725)
- the compound inhibits the reaction [[Oxaliplatin results in increased detection of oxidative stress] which results in decreased activity of CAT protein], in Kidney (PMID 38037725)
- the compound inhibits the reaction [[Oxaliplatin results in increased detection of oxidative stress] which results in decreased activity of CAT protein], in Liver (PMID 38037725)
- the compound inhibits the reaction [[Oxaliplatin results in increased detection of oxidative stress] which results in increased abundance of Malondialdehyde], in Kidney (PMID 38037725)
- the compound inhibits the reaction [[Oxaliplatin results in increased detection of oxidative stress] which results in increased abundance of Malondialdehyde], in Liver (PMID 38037725)
- the compound inhibits the reaction [[bisphenol A results in increased positive regulation of peptidase activity] which results in increased dipeptidyl-peptidase activity], in Plasma (PMID 32428650)
- the compound inhibits the reaction [[[NG-Nitroarginine Methyl Ester co-treated with bisphenol A] results in increased positive regulation of peptidase activity] which results in increased dipeptidyl-peptidase activity], in Plasma (PMID 32428650)
- the compound inhibits the reaction [[NG-Nitroarginine Methyl Ester results in increased positive regulation of peptidase activity] which results in increased dipeptidyl-peptidase activity], in Plasma (PMID 32428650)
- [[NG-Nitroarginine Methyl Ester co-treated with bisphenol A co-treated with the compound] results in increased positive regulation of peptidase activity] which results in increased dipeptidyl-peptidase activity, in Plasma (PMID 32428650)
- [[NG-Nitroarginine Methyl Ester co-treated with the compound] results in increased positive regulation of peptidase activity] which results in increased dipeptidyl-peptidase activity, in Plasma (PMID 32428650)
- the compound results in increased gastric motility, in Stomach (PMID 31614129)
- the compound affects glutathione biosynthetic process, in Foot (PMID 24880026)
- [the compound co-treated with Pioglitazone] inhibits the reaction [Quinolinic Acid results in decreased glutathione biosynthetic process], in Corpus Striatum (PMID 30130594)
- the compound inhibits the reaction [3-nitropropionic acid results in decreased glutathione biosynthetic process], in Brain (PMID 21945202)
- the compound inhibits the reaction [3-nitropropionic acid results in decreased glutathione biosynthetic process], in Plasma (PMID 21945202)
- the compound inhibits the reaction [Cisplatin results in decreased glutathione biosynthetic process], in Kidney (PMID 26612654)
- the compound inhibits the reaction [Quinolinic Acid results in decreased glutathione biosynthetic process], in Corpus Striatum (PMID 30130594)
- the compound inhibits the reaction [sodium arsenite results in decreased glutathione biosynthetic process], in Heart (PMID 27174133)
- the compound inhibits the reaction [[Acrylamide affects glutathione metabolic process] which results in decreased abundance of Glutathione], in Testis (PMID 36598108)
- the compound inhibits the reaction [Cisplatin affects glutathione metabolic process], in Corpus Striatum (PMID 26120027)
- the compound inhibits the reaction [[Cisplatin affects glutathione metabolic process] which results in decreased abundance of Glutathione], in Corpus Striatum (PMID 26120027)
- the compound inhibits the reaction [[Cyclophosphamide affects glutathione metabolic process] which results in decreased abundance of Glutathione], in Liver (PMID 33992719)
- the compound inhibits the reaction [3-nitropropionic acid results in decreased glutathione peroxidase activity], in Plasma (PMID 21945202)
- the compound inhibits the reaction [3-nitropropionic acid results in decreased glutathione peroxidase activity], in Brain (PMID 21945202)
- the compound inhibits the reaction [Acrylamide results in decreased glutathione peroxidase activity], in Testis (PMID 36598108)
- the compound inhibits the reaction [Cisplatin results in decreased glutathione peroxidase activity], in Kidney (PMID 26612654)
- the compound inhibits the reaction [Cyclophosphamide results in decreased glutathione peroxidase activity], in Liver (PMID 33992719)

Compound: naringin (MeSH C005274)
